CTSV
Organism: Homo sapiens

Complexes listed under this subunit:
1. CTSV x2 [PDB; PDB:7q9h, PDB:7q8j, PDB:7qfh, PDB:1fh0, PDB:7qns, PDB:7qgw, PDB:7qff, PDB:7q8f]